Zscan4b (MGI:MGI:3645447)
GO-CAM causal activity model. Organism: Mus musculus.

Annotated activities:
- Zscan4b acts causally upstream of or within embryo implantation [mutant phenotype: PMID 17553482]